Organism: Procambarus clarkii (Red swamp crayfish) (Cambarus clarkii)

Member: Triosephosphate isomerase, UniProt F5A6E9, EC 5.3.1.1, 4.2.3.3
  D-glyceraldehyde 3-phosphate = dihydroxyacetone phosphate [RHEA:18585]
  dihydroxyacetone phosphate = methylglyoxal + phosphate [RHEA:17937]
  Location: Cytoplasm
  Function: Triosephosphate isomerase is an extremely efficient metabolic enzyme that catalyzes the interconversion between dihydroxyacetone phosphate (DHAP) and D-glyceraldehyde-3-phosphate (G3P) in glycolysis and gluconeogenesis.
  Function: It is also responsible for the non-negligible production of methylglyoxal a reactive cytotoxic side-product that modifies and can alter proteins, DNA and lipids.
  Evidence for the pathway: by sequence model

Pathway: gluconeogenesis (carbohydrate biosynthesis) in Procambarus clarkii (Red swamp crayfish) (Cambarus clarkii).
